Inositol-Phosphates (cpd27308) in ModelSEED biochemistry

formula C6H11O9P, charge -2, mass 260.0; SMILES O=P([O-])([O-])OC1C(O)C(O)C(O)C(O)C1O; InChIKey INAPMGSXUVUWAF-UHFFFAOYSA-L

Synonyms: an inositol phosphate

MetaCyc Inositol-Phosphates

Consumed in:
- Alpha-hydroxyphytoceramides + Inositol-Phosphates <=> IPC (rxn26748, EC 2.4.1.-)
- H+ + Inositol-Phosphates + MIPC <=> H2O + M(IP)2C (rxn26750, EC 2.4.1.-)